Organism: Borrelia hermsii (strain HS1 / DAH)

Sub-pathway: sn-glycerol 3-phosphate from glycerol
Step 1 of 1: Glycerol kinase, gene glpK (BH0241), UniProt B2RZV0, EC 2.7.1.30
  glycerol + ATP = sn-glycerol 3-phosphate + ADP + H(+) [RHEA:21644]
  Regulation: Inhibited by fructose 1,6-bisphosphate (FBP).
  Evidence for the pathway: by sequence model

Pathway: glycerol degradation via glycerol kinase pathway (polyol metabolism) in Borrelia hermsii (strain HS1 / DAH).
